# superpathway of aromatic amino acid biosynthesis (COMPLETE-ARO-PWY)

Organism: Pseudomonas aeruginosa PAO1
Source: PAMDB

## Reactions of these enzymes among the pathway's metabolites
1. N-(5-phosphoribosyl)-anthranilate => 1-(o-carboxyphenylamino)-1'-deoxyribulose 5'-phosphate; enzyme: Tryptophan biosynthesis protein trpCF (trpC)
2. 1-(o-carboxyphenylamino)-1'-deoxyribulose 5'-phosphate + Hydrogen ion => Water + Carbon dioxide; enzyme: Tryptophan biosynthesis protein trpCF (trpC)
3. 1-(o-carboxyphenylamino)-1'-deoxyribulose 5'-phosphate + Hydrogen ion => Water + Carbon dioxide + (1S,2R)-1-C-(indol-3-yl)glycerol 3-phosphate; enzyme: Tryptophan biosynthesis protein trpCF (trpC)
4. (1S,2R)-1-C-(indol-3-yl)glycerol 3-phosphate => D-Glyceraldehyde 3-phosphate + Indole; enzyme: Tryptophan synthase alpha chain (trpA)

## Proteins
N-(5'phosphoribosyl)anthranilate (PRA) isomerase (trpF, PA3113); Tryptophan synthase beta chain (trpB, PA0036); Tryptophan biosynthesis protein trpCF (trpC, PA0651); Para-aminobenzoate synthase glutamine amidotransferase component II (pabA, PA0649); Chorismate synthase (aroC, PA1681); anthranilate synthase component I phenazine biosynthesis protein PhnA (phnA, PA1001); Shikimate dehydrogenase (aroE, PA0025); anthranilate synthase component II phenazine biosynthesis protein PhnB (phnB, PA1002); Shikimate kinase 1 (aroK, PA5039); Anthranilate synthase component II (trpD, PA0650); Tryptophan synthase alpha chain (trpA, PA0035); 3-dehydroquinate synthase (aroB, PA5038); P-protein (pheA, PA3166); Anthranilate synthase component 1 (trpE, PA0609); 3-dehydroquinate dehydratase dehydroquinase (aroQ2, PA0245); 3-dehydroquinate dehydratase (aroQ1, PA4846); phospho-2-dehydro-3-deoxyheptonate aldolase 3-deoxy-d-arabinoheptulosonate-7-phosphate synthase (PA2943); Phospho-2-dehydro-3-deoxyheptonate aldolase, Tyr-sensitive (aroF, PA1750)

## Metabolites
Hydrogen ion; ADP; ATP; Water; NADH; NADPH; NAD+; NADP+; phosphate; diphosphate; Carbon dioxide; Indole; pyruvate; L-Serine; anthranilate; phosphoenolpyruvate; alpha-Ketoglutarate; L-glutamate; L-Glutamine; L-Phenylalanine; shikimate; D-erythrose 4-phosphate; 3-dehydroquinate; 3-dehydroshikimate; D-glyceraldehyde 3-phosphate; L-Tryptophan; L-Tyrosine; chorismate; prephenate; Shikimate 3-phosphate; 2-oxo-3-phenylpropanoate; 4-hydroxyphenylpyruvate; 3-deoxy-D-arabino-heptulosonate-7-phosphate; 5-phospho-α-D-ribose 1-diphosphate; N-(5-phosphoribosyl)-anthranilate; 1-(o-carboxyphenylamino)-1'-deoxyribulose 5'-phosphate; 5-enolpyruvyl-shikimate 3-phosphate; (1S,2R)-1-C-(indol-3-yl)glycerol 3-phosphate